Curated chemical-gene interactions, Comparative Toxicogenomics Database (part 38 of 110)
Organism: Homo sapiens

- [NOG protein co-treated with Phenylmercuric Acetate co-treated with the compound co-treated with 4-(5-benzo(1,3)dioxol-5-yl-4-pyridin-2-yl-1H-imidazol-2-yl)benzamide] results in decreased expression of GLIS3 mRNA (PMID 27188386)
- [NOG protein co-treated with trichostatin A co-treated with the compound co-treated with 4-(5-benzo(1,3)dioxol-5-yl-4-pyridin-2-yl-1H-imidazol-2-yl)benzamide] results in decreased expression of GLIS3 mRNA (PMID 27188386)
- [NOG protein co-treated with Valproic Acid co-treated with the compound co-treated with 4-(5-benzo(1,3)dioxol-5-yl-4-pyridin-2-yl-1H-imidazol-2-yl)benzamide] results in decreased expression of GLIS3 mRNA (PMID 27188386)
- [NOG protein co-treated with Valproic Acid co-treated with the compound co-treated with 4-(5-benzo(1,3)dioxol-5-yl-4-pyridin-2-yl-1H-imidazol-2-yl)benzamide] results in decreased expression of GLMP mRNA (PMID 27188386)
- [NOG protein co-treated with entinostat co-treated with the compound co-treated with 4-(5-benzo(1,3)dioxol-5-yl-4-pyridin-2-yl-1H-imidazol-2-yl)benzamide] results in decreased expression of GLRB mRNA (PMID 27188386)
- [NOG protein co-treated with Phenylmercuric Acetate co-treated with the compound co-treated with 4-(5-benzo(1,3)dioxol-5-yl-4-pyridin-2-yl-1H-imidazol-2-yl)benzamide] results in increased expression of GLRX mRNA (PMID 27188386)
- [NOG protein co-treated with Valproic Acid co-treated with the compound co-treated with 4-(5-benzo(1,3)dioxol-5-yl-4-pyridin-2-yl-1H-imidazol-2-yl)benzamide] results in increased expression of GLRX mRNA (PMID 27188386)
- [NOG protein co-treated with mercuric bromide co-treated with the compound co-treated with 4-(5-benzo(1,3)dioxol-5-yl-4-pyridin-2-yl-1H-imidazol-2-yl)benzamide] results in increased expression of GLRX2 mRNA (PMID 27188386)
- [NOG protein co-treated with Panobinostat co-treated with the compound co-treated with 4-(5-benzo(1,3)dioxol-5-yl-4-pyridin-2-yl-1H-imidazol-2-yl)benzamide] results in increased expression of GLRX2 mRNA (PMID 27188386)
- [NOG protein co-treated with Phenylmercuric Acetate co-treated with the compound co-treated with 4-(5-benzo(1,3)dioxol-5-yl-4-pyridin-2-yl-1H-imidazol-2-yl)benzamide] results in increased expression of GLRX2 mRNA (PMID 27188386)
- [NOG protein co-treated with trichostatin A co-treated with the compound co-treated with 4-(5-benzo(1,3)dioxol-5-yl-4-pyridin-2-yl-1H-imidazol-2-yl)benzamide] results in increased expression of GLRX2 mRNA (PMID 27188386)
- [NOG protein co-treated with Valproic Acid co-treated with the compound co-treated with 4-(5-benzo(1,3)dioxol-5-yl-4-pyridin-2-yl-1H-imidazol-2-yl)benzamide] results in increased expression of GLRX2 mRNA (PMID 27188386)
- [NOG protein co-treated with mercuric bromide co-treated with the compound co-treated with 4-(5-benzo(1,3)dioxol-5-yl-4-pyridin-2-yl-1H-imidazol-2-yl)benzamide] results in increased expression of GLS mRNA (PMID 27188386)
- [NOG protein co-treated with Panobinostat co-treated with the compound co-treated with 4-(5-benzo(1,3)dioxol-5-yl-4-pyridin-2-yl-1H-imidazol-2-yl)benzamide] results in increased expression of GLS mRNA (PMID 27188386)
- [NOG protein co-treated with p-Chloromercuribenzoic Acid co-treated with the compound co-treated with 4-(5-benzo(1,3)dioxol-5-yl-4-pyridin-2-yl-1H-imidazol-2-yl)benzamide] results in increased expression of GLS mRNA (PMID 27188386)
- [NOG protein co-treated with Phenylmercuric Acetate co-treated with the compound co-treated with 4-(5-benzo(1,3)dioxol-5-yl-4-pyridin-2-yl-1H-imidazol-2-yl)benzamide] results in increased expression of GLS mRNA (PMID 27188386)
- [NOG protein co-treated with trichostatin A co-treated with the compound co-treated with 4-(5-benzo(1,3)dioxol-5-yl-4-pyridin-2-yl-1H-imidazol-2-yl)benzamide] results in increased expression of GLS mRNA (PMID 27188386)
- [NOG protein co-treated with Valproic Acid co-treated with the compound co-treated with 4-(5-benzo(1,3)dioxol-5-yl-4-pyridin-2-yl-1H-imidazol-2-yl)benzamide] results in increased expression of GLS mRNA (PMID 27188386)
- [NOG protein co-treated with entinostat co-treated with the compound co-treated with 4-(5-benzo(1,3)dioxol-5-yl-4-pyridin-2-yl-1H-imidazol-2-yl)benzamide] results in increased expression of GLS2 mRNA (PMID 27188386)
- [NOG protein co-treated with trichostatin A co-treated with the compound co-treated with 4-(5-benzo(1,3)dioxol-5-yl-4-pyridin-2-yl-1H-imidazol-2-yl)benzamide] results in decreased expression of GLT1D1 mRNA (PMID 27188386)
- [NOG protein co-treated with Valproic Acid co-treated with the compound co-treated with 4-(5-benzo(1,3)dioxol-5-yl-4-pyridin-2-yl-1H-imidazol-2-yl)benzamide] results in decreased expression of GLT1D1 mRNA (PMID 27188386)
- [NOG protein co-treated with entinostat co-treated with the compound co-treated with 4-(5-benzo(1,3)dioxol-5-yl-4-pyridin-2-yl-1H-imidazol-2-yl)benzamide] results in increased expression of GLT8D2 mRNA (PMID 27188386)
- [NOG protein co-treated with trichostatin A co-treated with the compound co-treated with 4-(5-benzo(1,3)dioxol-5-yl-4-pyridin-2-yl-1H-imidazol-2-yl)benzamide] results in increased expression of GLT8D2 mRNA (PMID 27188386)
- [NOG protein co-treated with Valproic Acid co-treated with the compound co-treated with 4-(5-benzo(1,3)dioxol-5-yl-4-pyridin-2-yl-1H-imidazol-2-yl)benzamide] results in increased expression of GLT8D2 mRNA (PMID 27188386)
- [NOG protein co-treated with Vorinostat co-treated with the compound co-treated with 4-(5-benzo(1,3)dioxol-5-yl-4-pyridin-2-yl-1H-imidazol-2-yl)benzamide] results in increased expression of GLT8D2 mRNA (PMID 27188386)
- [NOG protein co-treated with entinostat co-treated with the compound co-treated with 4-(5-benzo(1,3)dioxol-5-yl-4-pyridin-2-yl-1H-imidazol-2-yl)benzamide] results in decreased expression of GLUD2 mRNA (PMID 27188386)
- [NOG protein co-treated with p-Chloromercuribenzoic Acid co-treated with the compound co-treated with 4-(5-benzo(1,3)dioxol-5-yl-4-pyridin-2-yl-1H-imidazol-2-yl)benzamide] results in decreased expression of GLUD2 mRNA (PMID 27188386)
- [NOG protein co-treated with Phenylmercuric Acetate co-treated with the compound co-treated with 4-(5-benzo(1,3)dioxol-5-yl-4-pyridin-2-yl-1H-imidazol-2-yl)benzamide] results in decreased expression of GLUD2 mRNA (PMID 27188386)
- [NOG protein co-treated with trichostatin A co-treated with the compound co-treated with 4-(5-benzo(1,3)dioxol-5-yl-4-pyridin-2-yl-1H-imidazol-2-yl)benzamide] results in decreased expression of GLUD2 mRNA (PMID 27188386)
- [NOG protein co-treated with Valproic Acid co-treated with the compound co-treated with 4-(5-benzo(1,3)dioxol-5-yl-4-pyridin-2-yl-1H-imidazol-2-yl)benzamide] results in decreased expression of GLUD2 mRNA (PMID 27188386)
- [NOG protein co-treated with Vorinostat co-treated with the compound co-treated with 4-(5-benzo(1,3)dioxol-5-yl-4-pyridin-2-yl-1H-imidazol-2-yl)benzamide] results in decreased expression of GLUD2 mRNA (PMID 27188386)
- [NOG protein co-treated with trichostatin A co-treated with the compound co-treated with 4-(5-benzo(1,3)dioxol-5-yl-4-pyridin-2-yl-1H-imidazol-2-yl)benzamide] results in increased expression of GLUL mRNA (PMID 27188386)
- [NOG protein co-treated with Phenylmercuric Acetate co-treated with the compound co-treated with 4-(5-benzo(1,3)dioxol-5-yl-4-pyridin-2-yl-1H-imidazol-2-yl)benzamide] results in decreased expression of GLYATL1 mRNA (PMID 27188386)
- [NOG protein co-treated with Valproic Acid co-treated with the compound co-treated with 4-(5-benzo(1,3)dioxol-5-yl-4-pyridin-2-yl-1H-imidazol-2-yl)benzamide] results in increased expression of GM2A mRNA (PMID 27188386)
- [NOG protein co-treated with Valproic Acid co-treated with the compound co-treated with 4-(5-benzo(1,3)dioxol-5-yl-4-pyridin-2-yl-1H-imidazol-2-yl)benzamide] results in increased expression of GMDS mRNA (PMID 27188386)
- [NOG protein co-treated with Valproic Acid co-treated with the compound co-treated with 4-(5-benzo(1,3)dioxol-5-yl-4-pyridin-2-yl-1H-imidazol-2-yl)benzamide] results in increased expression of GMFG mRNA (PMID 27188386)
- [NOG protein co-treated with mercuric bromide co-treated with the compound co-treated with 4-(5-benzo(1,3)dioxol-5-yl-4-pyridin-2-yl-1H-imidazol-2-yl)benzamide] results in increased expression of GNA14 mRNA (PMID 27188386)
- [NOG protein co-treated with Phenylmercuric Acetate co-treated with the compound co-treated with 4-(5-benzo(1,3)dioxol-5-yl-4-pyridin-2-yl-1H-imidazol-2-yl)benzamide] results in increased expression of GNA14 mRNA (PMID 27188386)
- [NOG protein co-treated with trichostatin A co-treated with the compound co-treated with 4-(5-benzo(1,3)dioxol-5-yl-4-pyridin-2-yl-1H-imidazol-2-yl)benzamide] results in decreased expression of GNAI2 mRNA (PMID 27188386)
- [NOG protein co-treated with methylmercuric chloride co-treated with the compound co-treated with 4-(5-benzo(1,3)dioxol-5-yl-4-pyridin-2-yl-1H-imidazol-2-yl)benzamide] results in increased expression of GNAL mRNA (PMID 27188386)
- [NOG protein co-treated with Phenylmercuric Acetate co-treated with the compound co-treated with 4-(5-benzo(1,3)dioxol-5-yl-4-pyridin-2-yl-1H-imidazol-2-yl)benzamide] results in decreased expression of GNAO1 mRNA (PMID 27188386)
- [NOG protein co-treated with entinostat co-treated with the compound co-treated with 4-(5-benzo(1,3)dioxol-5-yl-4-pyridin-2-yl-1H-imidazol-2-yl)benzamide] results in increased expression of GNAS mRNA (PMID 27188386)
- [NOG protein co-treated with Panobinostat co-treated with the compound co-treated with 4-(5-benzo(1,3)dioxol-5-yl-4-pyridin-2-yl-1H-imidazol-2-yl)benzamide] results in increased expression of GNAS mRNA (PMID 27188386)
- [NOG protein co-treated with Phenylmercuric Acetate co-treated with the compound co-treated with 4-(5-benzo(1,3)dioxol-5-yl-4-pyridin-2-yl-1H-imidazol-2-yl)benzamide] results in increased expression of GNAS mRNA (PMID 27188386)
- [NOG protein co-treated with trichostatin A co-treated with the compound co-treated with 4-(5-benzo(1,3)dioxol-5-yl-4-pyridin-2-yl-1H-imidazol-2-yl)benzamide] results in increased expression of GNAS mRNA (PMID 27188386)
- [NOG protein co-treated with Valproic Acid co-treated with the compound co-treated with 4-(5-benzo(1,3)dioxol-5-yl-4-pyridin-2-yl-1H-imidazol-2-yl)benzamide] results in increased expression of GNAS mRNA (PMID 27188386)
- [NOG protein co-treated with mercuric bromide co-treated with the compound co-treated with 4-(5-benzo(1,3)dioxol-5-yl-4-pyridin-2-yl-1H-imidazol-2-yl)benzamide] results in decreased expression of GNAS-AS1 mRNA (PMID 27188386)
- [NOG protein co-treated with p-Chloromercuribenzoic Acid co-treated with the compound co-treated with 4-(5-benzo(1,3)dioxol-5-yl-4-pyridin-2-yl-1H-imidazol-2-yl)benzamide] results in decreased expression of GNAS-AS1 mRNA (PMID 27188386)
- [NOG protein co-treated with Phenylmercuric Acetate co-treated with the compound co-treated with 4-(5-benzo(1,3)dioxol-5-yl-4-pyridin-2-yl-1H-imidazol-2-yl)benzamide] results in decreased expression of GNAS-AS1 mRNA (PMID 27188386)
- [NOG protein co-treated with Valproic Acid co-treated with the compound co-treated with 4-(5-benzo(1,3)dioxol-5-yl-4-pyridin-2-yl-1H-imidazol-2-yl)benzamide] results in decreased expression of GNAS-AS1 mRNA (PMID 27188386)
- [NOG protein co-treated with Phenylmercuric Acetate co-treated with the compound co-treated with 4-(5-benzo(1,3)dioxol-5-yl-4-pyridin-2-yl-1H-imidazol-2-yl)benzamide] results in decreased expression of GNAZ mRNA (PMID 27188386)
- [NOG protein co-treated with trichostatin A co-treated with the compound co-treated with 4-(5-benzo(1,3)dioxol-5-yl-4-pyridin-2-yl-1H-imidazol-2-yl)benzamide] results in decreased expression of GNB5 mRNA (PMID 27188386)
- [NOG protein co-treated with mercuric bromide co-treated with the compound co-treated with 4-(5-benzo(1,3)dioxol-5-yl-4-pyridin-2-yl-1H-imidazol-2-yl)benzamide] results in decreased expression of GNE mRNA (PMID 27188386)
- [NOG protein co-treated with Phenylmercuric Acetate co-treated with the compound co-treated with 4-(5-benzo(1,3)dioxol-5-yl-4-pyridin-2-yl-1H-imidazol-2-yl)benzamide] results in decreased expression of GNE mRNA (PMID 27188386)
- [NOG protein co-treated with trichostatin A co-treated with the compound co-treated with 4-(5-benzo(1,3)dioxol-5-yl-4-pyridin-2-yl-1H-imidazol-2-yl)benzamide] results in decreased expression of GNG10 mRNA (PMID 27188386)
- [NOG protein co-treated with Panobinostat co-treated with the compound co-treated with 4-(5-benzo(1,3)dioxol-5-yl-4-pyridin-2-yl-1H-imidazol-2-yl)benzamide] results in increased expression of GNG11 mRNA (PMID 27188386)
- [NOG protein co-treated with Phenylmercuric Acetate co-treated with the compound co-treated with 4-(5-benzo(1,3)dioxol-5-yl-4-pyridin-2-yl-1H-imidazol-2-yl)benzamide] results in increased expression of GNG11 mRNA (PMID 27188386)
- [NOG protein co-treated with trichostatin A co-treated with the compound co-treated with 4-(5-benzo(1,3)dioxol-5-yl-4-pyridin-2-yl-1H-imidazol-2-yl)benzamide] results in increased expression of GNG11 mRNA (PMID 27188386)
- [NOG protein co-treated with Valproic Acid co-treated with the compound co-treated with 4-(5-benzo(1,3)dioxol-5-yl-4-pyridin-2-yl-1H-imidazol-2-yl)benzamide] results in increased expression of GNG11 mRNA (PMID 27188386)
- [NOG protein co-treated with Vorinostat co-treated with the compound co-treated with 4-(5-benzo(1,3)dioxol-5-yl-4-pyridin-2-yl-1H-imidazol-2-yl)benzamide] results in increased expression of GNG11 mRNA (PMID 27188386)
- [NOG protein co-treated with trichostatin A co-treated with the compound co-treated with 4-(5-benzo(1,3)dioxol-5-yl-4-pyridin-2-yl-1H-imidazol-2-yl)benzamide] results in decreased expression of GNG12 mRNA (PMID 27188386)
- [NOG protein co-treated with entinostat co-treated with the compound co-treated with 4-(5-benzo(1,3)dioxol-5-yl-4-pyridin-2-yl-1H-imidazol-2-yl)benzamide] results in decreased expression of GNG2 mRNA (PMID 27188386)
- [NOG protein co-treated with Phenylmercuric Acetate co-treated with the compound co-treated with 4-(5-benzo(1,3)dioxol-5-yl-4-pyridin-2-yl-1H-imidazol-2-yl)benzamide] results in decreased expression of GNG2 mRNA (PMID 27188386)
- [NOG protein co-treated with methylmercuric chloride co-treated with the compound co-treated with 4-(5-benzo(1,3)dioxol-5-yl-4-pyridin-2-yl-1H-imidazol-2-yl)benzamide] results in increased expression of GNG4 mRNA (PMID 27188386)
- [NOG protein co-treated with Phenylmercuric Acetate co-treated with the compound co-treated with 4-(5-benzo(1,3)dioxol-5-yl-4-pyridin-2-yl-1H-imidazol-2-yl)benzamide] results in decreased expression of GNG4 mRNA (PMID 27188386)
- [NOG protein co-treated with Valproic Acid co-treated with the compound co-treated with 4-(5-benzo(1,3)dioxol-5-yl-4-pyridin-2-yl-1H-imidazol-2-yl)benzamide] results in increased expression of GNG4 mRNA (PMID 27188386)
- [NOG protein co-treated with Phenylmercuric Acetate co-treated with the compound co-treated with 4-(5-benzo(1,3)dioxol-5-yl-4-pyridin-2-yl-1H-imidazol-2-yl)benzamide] results in decreased expression of GNG7 mRNA (PMID 27188386)
- [NOG protein co-treated with mercuric bromide co-treated with the compound co-treated with 4-(5-benzo(1,3)dioxol-5-yl-4-pyridin-2-yl-1H-imidazol-2-yl)benzamide] results in decreased expression of GNG8 mRNA (PMID 27188386)
- [NOG protein co-treated with Panobinostat co-treated with the compound co-treated with 4-(5-benzo(1,3)dioxol-5-yl-4-pyridin-2-yl-1H-imidazol-2-yl)benzamide] results in decreased expression of GNG8 mRNA (PMID 27188386)
- [NOG protein co-treated with p-Chloromercuribenzoic Acid co-treated with the compound co-treated with 4-(5-benzo(1,3)dioxol-5-yl-4-pyridin-2-yl-1H-imidazol-2-yl)benzamide] results in decreased expression of GNG8 mRNA (PMID 27188386)
- [NOG protein co-treated with Phenylmercuric Acetate co-treated with the compound co-treated with 4-(5-benzo(1,3)dioxol-5-yl-4-pyridin-2-yl-1H-imidazol-2-yl)benzamide] results in decreased expression of GNG8 mRNA (PMID 27188386)
- [NOG protein co-treated with trichostatin A co-treated with the compound co-treated with 4-(5-benzo(1,3)dioxol-5-yl-4-pyridin-2-yl-1H-imidazol-2-yl)benzamide] results in increased expression of GNGT1 mRNA (PMID 27188386)
- [NOG protein co-treated with Vorinostat co-treated with the compound co-treated with 4-(5-benzo(1,3)dioxol-5-yl-4-pyridin-2-yl-1H-imidazol-2-yl)benzamide] results in increased expression of GNGT1 mRNA (PMID 27188386)
- [NOG protein co-treated with trichostatin A co-treated with the compound co-treated with 4-(5-benzo(1,3)dioxol-5-yl-4-pyridin-2-yl-1H-imidazol-2-yl)benzamide] results in increased expression of GNL3L mRNA (PMID 27188386)
- [NOG protein co-treated with Phenylmercuric Acetate co-treated with the compound co-treated with 4-(5-benzo(1,3)dioxol-5-yl-4-pyridin-2-yl-1H-imidazol-2-yl)benzamide] results in decreased expression of GNL3LP1 mRNA (PMID 27188386)
- [NOG protein co-treated with entinostat co-treated with the compound co-treated with 4-(5-benzo(1,3)dioxol-5-yl-4-pyridin-2-yl-1H-imidazol-2-yl)benzamide] results in decreased expression of GOLGA1 mRNA (PMID 27188386)
- [NOG protein co-treated with Valproic Acid co-treated with the compound co-treated with 4-(5-benzo(1,3)dioxol-5-yl-4-pyridin-2-yl-1H-imidazol-2-yl)benzamide] results in decreased expression of GOLGA1 mRNA (PMID 27188386)
- [NOG protein co-treated with trichostatin A co-treated with the compound co-treated with 4-(5-benzo(1,3)dioxol-5-yl-4-pyridin-2-yl-1H-imidazol-2-yl)benzamide] results in increased expression of GOLGA4 mRNA (PMID 27188386)
- [NOG protein co-treated with trichostatin A co-treated with the compound co-treated with 4-(5-benzo(1,3)dioxol-5-yl-4-pyridin-2-yl-1H-imidazol-2-yl)benzamide] results in decreased expression of GOLGA8A mRNA (PMID 27188386)
- [NOG protein co-treated with entinostat co-treated with the compound co-treated with 4-(5-benzo(1,3)dioxol-5-yl-4-pyridin-2-yl-1H-imidazol-2-yl)benzamide] results in increased expression of GOLGA8H mRNA (PMID 27188386)
- [NOG protein co-treated with p-Chloromercuribenzoic Acid co-treated with the compound co-treated with 4-(5-benzo(1,3)dioxol-5-yl-4-pyridin-2-yl-1H-imidazol-2-yl)benzamide] results in increased expression of GOLGA8H mRNA (PMID 27188386)
- [NOG protein co-treated with Valproic Acid co-treated with the compound co-treated with 4-(5-benzo(1,3)dioxol-5-yl-4-pyridin-2-yl-1H-imidazol-2-yl)benzamide] results in decreased expression of GOSR2 mRNA (PMID 27188386)
- [NOG protein co-treated with Phenylmercuric Acetate co-treated with the compound co-treated with 4-(5-benzo(1,3)dioxol-5-yl-4-pyridin-2-yl-1H-imidazol-2-yl)benzamide] results in decreased expression of GPALPP1 mRNA (PMID 27188386)
- [NOG protein co-treated with Valproic Acid co-treated with the compound co-treated with 4-(5-benzo(1,3)dioxol-5-yl-4-pyridin-2-yl-1H-imidazol-2-yl)benzamide] results in decreased expression of GPALPP1 mRNA (PMID 27188386)
- [NOG protein co-treated with mercuric bromide co-treated with the compound co-treated with 4-(5-benzo(1,3)dioxol-5-yl-4-pyridin-2-yl-1H-imidazol-2-yl)benzamide] results in increased expression of GPAT3 mRNA (PMID 27188386)
- [NOG protein co-treated with p-Chloromercuribenzoic Acid co-treated with the compound co-treated with 4-(5-benzo(1,3)dioxol-5-yl-4-pyridin-2-yl-1H-imidazol-2-yl)benzamide] results in increased expression of GPAT3 mRNA (PMID 27188386)
- [NOG protein co-treated with Phenylmercuric Acetate co-treated with the compound co-treated with 4-(5-benzo(1,3)dioxol-5-yl-4-pyridin-2-yl-1H-imidazol-2-yl)benzamide] results in increased expression of GPAT3 mRNA (PMID 27188386)
- [NOG protein co-treated with entinostat co-treated with the compound co-treated with 4-(5-benzo(1,3)dioxol-5-yl-4-pyridin-2-yl-1H-imidazol-2-yl)benzamide] results in decreased expression of GPATCH2 mRNA (PMID 27188386)
- [NOG protein co-treated with Phenylmercuric Acetate co-treated with the compound co-treated with 4-(5-benzo(1,3)dioxol-5-yl-4-pyridin-2-yl-1H-imidazol-2-yl)benzamide] affects the expression of GPATCH2 mRNA (PMID 27188386)
- [NOG protein co-treated with trichostatin A co-treated with the compound co-treated with 4-(5-benzo(1,3)dioxol-5-yl-4-pyridin-2-yl-1H-imidazol-2-yl)benzamide] results in decreased expression of GPATCH2 mRNA (PMID 27188386)
- [NOG protein co-treated with trichostatin A co-treated with the compound co-treated with 4-(5-benzo(1,3)dioxol-5-yl-4-pyridin-2-yl-1H-imidazol-2-yl)benzamide] results in increased expression of GPATCH2L mRNA (PMID 27188386)
- [NOG protein co-treated with trichostatin A co-treated with the compound co-treated with 4-(5-benzo(1,3)dioxol-5-yl-4-pyridin-2-yl-1H-imidazol-2-yl)benzamide] results in increased expression of GPATCH4 mRNA (PMID 27188386)
- [NOG protein co-treated with Valproic Acid co-treated with the compound co-treated with 4-(5-benzo(1,3)dioxol-5-yl-4-pyridin-2-yl-1H-imidazol-2-yl)benzamide] results in increased expression of GPATCH4 mRNA (PMID 27188386)
- [NOG protein co-treated with Phenylmercuric Acetate co-treated with the compound co-treated with 4-(5-benzo(1,3)dioxol-5-yl-4-pyridin-2-yl-1H-imidazol-2-yl)benzamide] results in decreased expression of GPC2 mRNA (PMID 27188386)
- [NOG protein co-treated with entinostat co-treated with the compound co-treated with 4-(5-benzo(1,3)dioxol-5-yl-4-pyridin-2-yl-1H-imidazol-2-yl)benzamide] results in decreased expression of GPC3 mRNA (PMID 27188386)
- [NOG protein co-treated with Panobinostat co-treated with the compound co-treated with 4-(5-benzo(1,3)dioxol-5-yl-4-pyridin-2-yl-1H-imidazol-2-yl)benzamide] results in decreased expression of GPC3 mRNA (PMID 27188386)
- [NOG protein co-treated with Phenylmercuric Acetate co-treated with the compound co-treated with 4-(5-benzo(1,3)dioxol-5-yl-4-pyridin-2-yl-1H-imidazol-2-yl)benzamide] results in decreased expression of GPC3 mRNA (PMID 27188386)
- [NOG protein co-treated with trichostatin A co-treated with the compound co-treated with 4-(5-benzo(1,3)dioxol-5-yl-4-pyridin-2-yl-1H-imidazol-2-yl)benzamide] results in decreased expression of GPC3 mRNA (PMID 27188386)
- [NOG protein co-treated with Valproic Acid co-treated with the compound co-treated with 4-(5-benzo(1,3)dioxol-5-yl-4-pyridin-2-yl-1H-imidazol-2-yl)benzamide] results in decreased expression of GPC3 mRNA (PMID 27188386)
- [NOG protein co-treated with Vorinostat co-treated with the compound co-treated with 4-(5-benzo(1,3)dioxol-5-yl-4-pyridin-2-yl-1H-imidazol-2-yl)benzamide] results in decreased expression of GPC3 mRNA (PMID 27188386)
- [NOG protein co-treated with methylmercuric chloride co-treated with the compound co-treated with 4-(5-benzo(1,3)dioxol-5-yl-4-pyridin-2-yl-1H-imidazol-2-yl)benzamide] results in increased expression of GPC4 mRNA (PMID 27188386)
- [NOG protein co-treated with Panobinostat co-treated with the compound co-treated with 4-(5-benzo(1,3)dioxol-5-yl-4-pyridin-2-yl-1H-imidazol-2-yl)benzamide] results in decreased expression of GPC4 mRNA (PMID 27188386)
- [NOG protein co-treated with Phenylmercuric Acetate co-treated with the compound co-treated with 4-(5-benzo(1,3)dioxol-5-yl-4-pyridin-2-yl-1H-imidazol-2-yl)benzamide] results in increased expression of GPC4 mRNA (PMID 27188386)
- [NOG protein co-treated with trichostatin A co-treated with the compound co-treated with 4-(5-benzo(1,3)dioxol-5-yl-4-pyridin-2-yl-1H-imidazol-2-yl)benzamide] results in decreased expression of GPC4 mRNA (PMID 27188386)
- [NOG protein co-treated with Valproic Acid co-treated with the compound co-treated with 4-(5-benzo(1,3)dioxol-5-yl-4-pyridin-2-yl-1H-imidazol-2-yl)benzamide] results in increased expression of GPC5 mRNA (PMID 27188386)
- [NOG protein co-treated with belinostat co-treated with the compound co-treated with 4-(5-benzo(1,3)dioxol-5-yl-4-pyridin-2-yl-1H-imidazol-2-yl)benzamide] results in decreased expression of GPC6 mRNA (PMID 27188386)
- [NOG protein co-treated with entinostat co-treated with the compound co-treated with 4-(5-benzo(1,3)dioxol-5-yl-4-pyridin-2-yl-1H-imidazol-2-yl)benzamide] results in decreased expression of GPC6 mRNA (PMID 27188386)
- [NOG protein co-treated with Panobinostat co-treated with the compound co-treated with 4-(5-benzo(1,3)dioxol-5-yl-4-pyridin-2-yl-1H-imidazol-2-yl)benzamide] results in decreased expression of GPC6 mRNA (PMID 27188386)
- [NOG protein co-treated with trichostatin A co-treated with the compound co-treated with 4-(5-benzo(1,3)dioxol-5-yl-4-pyridin-2-yl-1H-imidazol-2-yl)benzamide] results in decreased expression of GPC6 mRNA (PMID 27188386)
- [NOG protein co-treated with Valproic Acid co-treated with the compound co-treated with 4-(5-benzo(1,3)dioxol-5-yl-4-pyridin-2-yl-1H-imidazol-2-yl)benzamide] results in decreased expression of GPC6 mRNA (PMID 27188386)
- [NOG protein co-treated with Phenylmercuric Acetate co-treated with the compound co-treated with 4-(5-benzo(1,3)dioxol-5-yl-4-pyridin-2-yl-1H-imidazol-2-yl)benzamide] results in decreased expression of GPCPD1 mRNA (PMID 27188386)
- [NOG protein co-treated with entinostat co-treated with the compound co-treated with 4-(5-benzo(1,3)dioxol-5-yl-4-pyridin-2-yl-1H-imidazol-2-yl)benzamide] results in increased expression of GPD1L mRNA (PMID 27188386)
- [NOG protein co-treated with Panobinostat co-treated with the compound co-treated with 4-(5-benzo(1,3)dioxol-5-yl-4-pyridin-2-yl-1H-imidazol-2-yl)benzamide] results in increased expression of GPD1L mRNA (PMID 27188386)
- [NOG protein co-treated with Phenylmercuric Acetate co-treated with the compound co-treated with 4-(5-benzo(1,3)dioxol-5-yl-4-pyridin-2-yl-1H-imidazol-2-yl)benzamide] results in increased expression of GPD1L mRNA (PMID 27188386)
- [NOG protein co-treated with trichostatin A co-treated with the compound co-treated with 4-(5-benzo(1,3)dioxol-5-yl-4-pyridin-2-yl-1H-imidazol-2-yl)benzamide] results in increased expression of GPD1L mRNA (PMID 27188386)
- [NOG protein co-treated with Valproic Acid co-treated with the compound co-treated with 4-(5-benzo(1,3)dioxol-5-yl-4-pyridin-2-yl-1H-imidazol-2-yl)benzamide] results in increased expression of GPD1L mRNA (PMID 27188386)
- [NOG protein co-treated with Vorinostat co-treated with the compound co-treated with 4-(5-benzo(1,3)dioxol-5-yl-4-pyridin-2-yl-1H-imidazol-2-yl)benzamide] results in increased expression of GPD1L mRNA (PMID 27188386)
- [NOG protein co-treated with entinostat co-treated with the compound co-treated with 4-(5-benzo(1,3)dioxol-5-yl-4-pyridin-2-yl-1H-imidazol-2-yl)benzamide] results in increased expression of GPHA2 mRNA (PMID 27188386)
- [NOG protein co-treated with Valproic Acid co-treated with the compound co-treated with 4-(5-benzo(1,3)dioxol-5-yl-4-pyridin-2-yl-1H-imidazol-2-yl)benzamide] results in decreased expression of GPLD1 mRNA (PMID 27188386)
- [NOG protein co-treated with entinostat co-treated with the compound co-treated with 4-(5-benzo(1,3)dioxol-5-yl-4-pyridin-2-yl-1H-imidazol-2-yl)benzamide] results in increased expression of GPM6A mRNA (PMID 27188386)
- [NOG protein co-treated with Phenylmercuric Acetate co-treated with the compound co-treated with 4-(5-benzo(1,3)dioxol-5-yl-4-pyridin-2-yl-1H-imidazol-2-yl)benzamide] results in increased expression of GPM6A mRNA (PMID 27188386)
- [NOG protein co-treated with trichostatin A co-treated with the compound co-treated with 4-(5-benzo(1,3)dioxol-5-yl-4-pyridin-2-yl-1H-imidazol-2-yl)benzamide] results in increased expression of GPM6A mRNA (PMID 27188386)
- [NOG protein co-treated with Valproic Acid co-treated with the compound co-treated with 4-(5-benzo(1,3)dioxol-5-yl-4-pyridin-2-yl-1H-imidazol-2-yl)benzamide] results in increased expression of GPM6A mRNA (PMID 27188386)
- [NOG protein co-treated with entinostat co-treated with the compound co-treated with 4-(5-benzo(1,3)dioxol-5-yl-4-pyridin-2-yl-1H-imidazol-2-yl)benzamide] results in increased expression of GPM6B mRNA (PMID 27188386)
- [NOG protein co-treated with mercuric bromide co-treated with the compound co-treated with 4-(5-benzo(1,3)dioxol-5-yl-4-pyridin-2-yl-1H-imidazol-2-yl)benzamide] results in decreased expression of GPM6B mRNA (PMID 27188386)
- [NOG protein co-treated with p-Chloromercuribenzoic Acid co-treated with the compound co-treated with 4-(5-benzo(1,3)dioxol-5-yl-4-pyridin-2-yl-1H-imidazol-2-yl)benzamide] results in decreased expression of GPM6B mRNA (PMID 27188386)
- [NOG protein co-treated with Phenylmercuric Acetate co-treated with the compound co-treated with 4-(5-benzo(1,3)dioxol-5-yl-4-pyridin-2-yl-1H-imidazol-2-yl)benzamide] results in decreased expression of GPM6B mRNA (PMID 27188386)
- [NOG protein co-treated with trichostatin A co-treated with the compound co-treated with 4-(5-benzo(1,3)dioxol-5-yl-4-pyridin-2-yl-1H-imidazol-2-yl)benzamide] results in increased expression of GPM6B mRNA (PMID 27188386)
- [NOG protein co-treated with Valproic Acid co-treated with the compound co-treated with 4-(5-benzo(1,3)dioxol-5-yl-4-pyridin-2-yl-1H-imidazol-2-yl)benzamide] results in increased expression of GPM6B mRNA (PMID 27188386)
- [NOG protein co-treated with mercuric bromide co-treated with the compound co-treated with 4-(5-benzo(1,3)dioxol-5-yl-4-pyridin-2-yl-1H-imidazol-2-yl)benzamide] results in increased expression of GPNMB mRNA (PMID 27188386)
- [NOG protein co-treated with p-Chloromercuribenzoic Acid co-treated with the compound co-treated with 4-(5-benzo(1,3)dioxol-5-yl-4-pyridin-2-yl-1H-imidazol-2-yl)benzamide] results in increased expression of GPNMB mRNA (PMID 27188386)
- [NOG protein co-treated with Phenylmercuric Acetate co-treated with the compound co-treated with 4-(5-benzo(1,3)dioxol-5-yl-4-pyridin-2-yl-1H-imidazol-2-yl)benzamide] results in increased expression of GPNMB mRNA (PMID 27188386)
- [NOG protein co-treated with Phenylmercuric Acetate co-treated with the compound co-treated with 4-(5-benzo(1,3)dioxol-5-yl-4-pyridin-2-yl-1H-imidazol-2-yl)benzamide] results in increased expression of GPR137B mRNA (PMID 27188386)

Compound: dorsomorphin (MeSH C516138)
